Automatic matches of the figure's words to Homo sapiens gene names (unchecked): CGAS, TRIM32, TRIM56

Caption: cGAS/STING signaling pathway. Components and mechanisms ensuring signal transduction in this pathway are depicted, with black arrows indicating ubiquitination processes and grey arrows phosphorylation. K63-linked polyubiquitination is indicated with green hexagons. Blue filaments represent activating double strand DNA. Activation occurs at the surface of the endoplasmic reticulum. See text for details.
Paper: The Many Roles of Ubiquitin in NF-κB Signaling. Gilles Courtois, et al. Biomedicines. 2018 Jun;6(2):43. PMC6027159, F11
Pathway figure: cGAS/STING signaling pathway
